Paracrine stromal–epithelial interactions for progesterone and retinoid action in endometrium and endometriosis
Endometriosis. Serdar E Bulun, et al. Endocr Rev. 2019 Aug;40(4):1048-1079. PMC6693056, F15

Paracrine stromal–epithelial interactions for progesterone and retinoid action in endometrium and endometriosis. Deficient genes and pathways in endometriosis are indicated by arrows and dotted lines. Blood vessels deliver progesterone (P4) to endometrial stromal cells, which express PR; activation leads to the production of paracrine factors, including RA. RA acts in a paracrine manner to stimulate differentiation and oppose estradiol (E2)-dependent proliferation in endometrial epithelial cells. Moreover, RA stimulates HSD17B2, which converts biologically active E2 to estrogenically weak estrone (E1). Endometriotic stromal cells express lower levels of PR, which leads to lower RA formation. As a result, paracrine signaling to neighboring epithelial cells is lost, and these cells do not differentiate or express HSD17B2, leading to excess E2. The mechanisms supporting retinoid transport between endometrial stromal and epithelial cells are not fully understood. The retinoid cell surface receptor stimulated by RA-6 (STRA6) in endometrial stromal cells binds retinol binding protein (RBP)–bound retinol in the circulation for cellular uptake of retinol. Retinol is converted to RA and transported to nuclear RARs by the shuttling protein cellular RA binding protein-2 (CRABP2). RA-bound RAR stimulates endometrial stromal cell differentiation and apoptosis. PR induces stromal STRA6 and CRABP2 expression. In endometriosis, this pathway is disrupted by a deficiency of PR, STRA6, and CRABP2 as abnormal expression of the RA-metabolizing enzymes CYP26B1 and CYP26A1 in stromal and epithelial endometrial cells. 4OH-RA, 4-hydroxy-RA. [Reproduced from Kim JJ, Kurita T, Bulun SE. Progesterone action in endometrial cancer, endometriosis, uterine fibroids, and breast cancer. Endocrine Rev. 2013;34(1):130–162.]
